Metabolic pathway of U87 cells profiling data
Metabolic response of glioblastoma cells associated with glucose withdrawal and pyruvate substitution as revealed by GC-MS. Henry Oppermann, et al. Nutr Metab (Lond). 2016;13:70. PMC5070012, F3

Metabolic pathway of U87 cells profiling data. A combined metabolic pathway is presented, including glycolysis, the pentose-phosphate pathway, the TCA cycle and branched chain amino acid degradation. Intracellular metabolite abundances (Fig. ) are shown as bar diagrams depicting the relative abundance which is the: ratio between the abundance of a metabolite (the peak area) normalized to total protein (μg) compared to the abundance at 25 mM glucose (normalized to protein) set as 1. Direct reactions without intermediates are presented as straight lines and reactions involving several steps are presented as dotted lines. Metabolites which were not determined are labeled in Grey. All experiments have been conducted in 6-tuplicate and statistical significance was determined by Student’s t-test with: *: p < 0.05; **: p < 0.005; ***: p < 0.0005. An extended version of the figure including extracellular metabolite concentrations is available in the (Additional file : Figure S2). Abbreviations: GA3P: glyceraldehyde-3-phosphate; DHAP: dihydroxyacetone phosphate; Glu: glutamate; aKG: α-ketoglutarate

Automatic matches of the figure's words to Homo sapiens gene names (unchecked): PTPN5
